Organisms with evidence: Butyrivibrio fibrisolvens, Clostridium acetobutylicum, Clostridium acetobutylicum ATCC 824, Clostridium beijerinckii, Clostridium pasteurianum
Source: MetaCyc
The source copy stores no step order; order and directions below are inferred from shared metabolites.

Reactions in order:
1. pyruvate + coenzyme A + 2 oxidized ferredoxin [iron-sulfur] cluster <=> acetyl-CoA + CO2 + 2 reduced ferredoxin [iron-sulfur] cluster + H+ (EC 1.2.7.1)
   enzyme: pyruvate:ferredoxin oxidoreductase [Sulfolobus tokodaii], encoded by ST2300 (P72578); cofactors: a [4Fe-4S] iron-sulfur cluster, thiamine diphosphate, Mg2+
   enzyme: pyruvate synthase [Methanothermobacter thermautotrophicus], encoded by porA (MTH_1739) + porB (MTH_1738) + porC (MTH_1740) + porD (MTH_1740.1); cofactors: a [4Fe-4S] iron-sulfur cluster
   enzyme: pyruvate:ferredoxin oxidoreductase, gene not recorded; cofactors: thiamine diphosphate
   enzyme: pyruvate synthase, gene not recorded
   enzyme: pyruvate:ferredoxin oxidoreductase, gene not recorded (protein α subunit + β subunit); cofactors: a [4Fe-4S] iron-sulfur cluster, thiamine diphosphate; inhibited by coenzyme A (competitive)
   enzyme: pyruvate-ferredoxin oxidoreductase, gene not recorded
   enzyme: pyruvate:ferredoxin oxidoreductase [Thermotoga maritima], encoded by porA (TM_0017) + porB (TM_0018) + porC (TM_0015) + porD (TM_0016); cofactors: a [2Fe-2S] iron-sulfur cluster, a [4Fe-4S] iron-sulfur cluster, thiamine diphosphate; inhibited by nitrite
   enzyme: pyruvate:ferredoxin oxidoreductase [Trichomonas vaginalis], encoded by pfoA (Q27088); cofactors: a [4Fe-4S] iron-sulfur cluster, thiamine diphosphate; inhibited by acetyl-CoA (competitive)
   enzyme: pyruvate synthase [Clostridium acetobutylicum], encoded by pfoA (Q97GY6); cofactors: thiamine diphosphate; inhibited by coenzyme A
   enzyme: pyruvate-ferredoxin oxidoreductase, gene not recorded (protein pyruvate-ferredoxin oxidoreductase subunit); cofactors: thiamine, an iron-sulfur cluster
   enzyme: pyruvate:ferredoxin oxidoreductase [Hydrogenobacter thermophilus], encoded by porA (Q9LBF9) + porB (Q9LBF8) + porG (Q9LBF7) + porD (Q9LBG0)
   enzyme: pyruvate ferredoxin oxidoreductase, gene not recorded (protein pyruvate ferredoxin oxidoreductase α subunit + pyruvate ferredoxin oxidoreductase β subunit + pyruvate ferredoxin oxidoreductase δ subunit + pyruvate ferredoxin oxidoreductase γ subunit)
   enzyme: pyruvate:ferredoxin oxidoreductase, gene not recorded
   enzyme: pyruvate synthase [Pyrococcus furiosus], encoded by porG, porD, porB, porA
   enzyme: pyruvate synthase [Hydrogenobacter thermophilus], encoded by porE
   enzyme: pyruvate synthase [Methanococcus maripaludis], encoded by porD, porC, porB, porA
   enzyme: pyruvate synthase [Chlamydomonas reinhardtii], encoded by PFR1
2. 2 acetyl-CoA <=> acetoacetyl-CoA + coenzyme A (EC 2.3.1.16, 2.3.1.9)
   enzyme: acetyl-CoA C-acetyltransferase [Pseudomonas simiae], encoded by PS417_10515 (A0A1N7U0F8)
   enzyme: acetyl-CoA acetyltransferase [Homo sapiens], encoded by ACAT1 (P24752); activated by Na+ (allosteric), K+ (allosteric)
   enzyme: acetyl-CoA C-acetyltransferase [Enterococcus faecalis], encoded by mvaE (Q9FD70); inhibited by coenzyme A (competitive)
   enzyme: acetyl-CoA acetyltransferase [Clostridium kluyveri], encoded by thlA1 (A5N3I5); cofactors: L-selenomethionine
   enzyme: acetyl-CoA C-acetyltransferase, gene not recorded (protein acetyl-CoA C-acetyltransferase monomer)
   enzyme: acetyl-CoA acetyltransferase [Cupriavidus necator], encoded by phbA (H16_A1438)
   enzyme: acetyl-CoA C-acetyltransferase [Cupriavidus necator], encoded by bktB (H16_A1445)
   enzyme: acetoacetyl-CoA β-ketothiolase [Metallosphaera sedula], encoded by Msed_0656 (A4YEH9)
   enzyme: acetoacetyl-CoA thiolase, gene not recorded
   enzyme: acetyl-CoA acetyltransferase [Escherichia coli], encoded by atoB (b2224); inhibited by acetoacetyl-CoA; located in cytosol
   enzyme: acetyl-CoA acetyltransferase [Cereibacter sphaeroides], encoded by phaA (Q3IZW1)
   enzyme: acetyl-CoA acetyltransferase [Homo sapiens], encoded by ACAT2 (Q9BWD1)
   enzyme: acetyl-CoA acetyltransferase [Clostridium acetobutylicum], encoded by thl (CA_C2873); inhibited by iodoacetamide, 5,5'-dithio-bis-2-nitrobenzoate, coenzyme A (competitive), ATP, butanoyl-CoA; located in cytosol
   enzyme: acetyl-CoA C-acetyltransferase [Methylibium petroleiphilum PM1], encoded by Mpe_A3367 (A2SL81)
   enzyme: acetyl-CoA acetyltransferase [Saccharomyces cerevisiae], encoded by ERG10 (YPL028W); located in cytoplasm
   enzyme: acetyl-CoA acetyltransferase [Arabidopsis thaliana], encoded by AACT2, AACT1
   enzyme: acetyl-CoA acetyltransferase [Methanothermococcus thermolithotrophicus], encoded by mvaE (A0A384E138)
3. acetoacetyl-CoA + NADH + H+ <=> (S)-3-hydroxybutanoyl-CoA + NAD+ (EC 1.1.1.35)
   enzyme: (S)-3-hydroxybutanoyl-CoA dehydrogeanse [Methylibium petroleiphilum PM1], encoded by mdpX (A2SP28)
   enzyme: (S)-3-hydroxybutyryl-CoA dehydrogenase [Metallosphaera sedula], encoded by Msed_0399 (A4YDS4)
   enzyme: hydroxybutyryl-coA dehydrogenase [Clostridium acetobutylicum], encoded by hbd (CA_C2708)
   enzyme: (S)-3-hydroxybutyryl-CoA dehydrogenase [Clostridium beijerinckii], encoded by hbd (Q8RMI3)
4. (S)-3-hydroxybutanoyl-CoA <=> H2O + crotonyl-CoA (EC 4.2.1.150)
   enzyme: (S)-3-hydroxybutanoyl-CoA hydro-lyase (crotonoyl-CoA-forming), gene not recorded (protein enoyl-CoA hydratase subunit)
   enzyme: crotonase [Clostridium kluyveri], encoded by crt1 (A5N5C7)
   enzyme: crotonyl-CoA hydratase [Metallosphaera sedula], encoded by Msed_0399 (A4YDS4)
   enzyme: (S)-3-hydroxybutanoyl-CoA hydratase, gene not recorded (protein enoyl-CoA hydratase)
   enzyme: 3-hydroxybutyryl-CoA dehydratase [Clostridium acetobutylicum], encoded by crt (CA_C2712); inhibited by crotonyl-CoA
   enzyme: (S)-3-hydroxybutanoyl-CoA dehydrogenase [Pseudomonas putida], encoded by ech
5. crotonyl-CoA + 2 NADH + 2 oxidized ferredoxin [iron-sulfur] cluster => butanoyl-CoA + 2 NAD+ + 2 reduced ferredoxin [iron-sulfur] cluster (EC 1.3.1.109)
   enzyme: butanoyl-CoA dehydrogenase (NAD+, ferredoxin), gene not recorded
6. butanoyl-CoA + phosphate <=> butanoyl phosphate + coenzyme A (EC 2.3.1.19)
   enzyme: phosphotransbutyrylase [Clostridium acetobutylicum], encoded by ptb (CA_C3076); inhibited by NADPH, butanoyl phosphate (competitive), butanoyl-CoA (competitive), phosphate (noncompetitive), butanoyl phosphate (noncompetitive), NADP+, ATP, AMP, ADP
7. butanoyl phosphate + ADP <=> butanoate + ATP (EC 2.7.2.14, 2.7.2.7)
   enzyme: butyrate kinase [Clostridium acetobutylicum], encoded by buk1 (CA_C3075); inhibited by iodoacetamide

Genes (32): ST2300, porA, porB, porC, porD, pfoA, porG, porE, PFR1, PS417_10515, ACAT1, mvaE, thlA1, phbA, bktB, Msed_0656, atoB, phaA, ACAT2, thl, Mpe_A3367, ERG10, AACT2, AACT1, mdpX, Msed_0399, hbd, crt1, crt, ech, ptb, buk1

The pathway described above is: pyruvate fermentation to butanoate

Identifier: CENTFERM-PWY
Synonyms: central fermentation pathway; acetobutylicum fermentation; pyruvate fermentation to butyrate; pyruvic acid fermentation to butanoic acid
Pathway class: Fermentation to Butanoate; Fermentation of Pyruvate
Part of: L-glutamate degradation VII (to butanoate); superpathway of Clostridium acetobutylicum acidogenic fermentation; superpathway of Clostridium acetobutylicum acidogenic and solventogenic fermentation
Expected taxonomic range: Pseudomonadota; Bacillota
References: PMID 15991056, 9501448, 8655474, 1444364, 10191392, 16346566, 3027059, 5057466, 16347774, 2719475

Summary:
Butyrivibrio fibrisolvens is a prevailing butyrate producer in the rumen, and is present in the intestines of humans, dogs, and cats [PMID 15991056]. Clostridium acetobutylicum is a Gram-positive anaerobe of commercial importance, capable of fermenting a variety of sugars to solvents and acids. In continuous culture, Clostridium acetobutylicum can be maintained in three different stable metabolic states [Girbal95]: acidogenic (production of acetate and butanoate) when grown at neutral pH on glucose, solventogenic (production of acetone, n-butanol and ethanol) when grown at low pH on glucose, and alcohologenic (formation of n-butanol and ethanol but not acetone) when grown at neutral pH under conditions of high NAD(P)H availability. Despite numerous physiological studies, it is still unclear how the metabolic switch from acid to solvent production is regulated at the molecular level [PMID 10191392]. Once this metabolic transition has been initiated, most of the excreted acids are taken up and converted into solvents

During acidogenic growth Clostridium acetobutylicum produces butanoate via the intermediates acetyl-CoA, acetoacetyl-CoA, and butanoyl-CoA. The pathway from acetyl-CoA to butanoyl-CoA is a major carbon metabolism channel and in Clostridium acetobutylicum contains the branch points to solventogenesis and acidogenesis.

The pathway starts with acetyl-CoA C-acetyltransferase, which catalyzes the condensation of two acetyl-CoA molecules to form acetoacetyl-CoA [PMID 16347774]. Acetoacetyl-CoA is converted to (S)-3-hydroxybutanoyl-CoA by the NAD-dependent (S)-3-hydroxybutyryl-CoA dehydrogenase [PMID 1444364]. 3-hydroxybutyryl-CoA dehydratase and butanoyl-CoA dehydrogenase continue, forming crotonyl-CoA and butanoyl-CoA [PMID 5057466, 8655474]. The final two-step conversion of butanoyl-CoA to butanoate is an important source of energy for the cells, as ATP is generated. This two step conversion is catalyzed by phosphotransbutyrylase and butyrate kinase [PMID 2719475, 3027059].

Under normal fermentation conditions the reactions run solely in the direction of butanoate formation.
